Pathway figure: Telomere Dysfunction Can Induce Breakage-Fusion-Bridge Cycles and Generate Chromosomal Rearrangements
Paper: Genome Rearrangements Associated with Aberrant Telomere Maintenance. Ragini Bhargava, et al. Curr Opin Genet Dev. ;60:31-40. PMC7229999, F2

Caption: Shown here are the different rearrangement outcomes that may arise due to breakage-fusion-bridge cycles post telomere crisis. If the chromosome harboring an uncapped telomere undergoes DNA replication, then the result is the generation of sister chromatids that each have an uncapped telomere end. These uncapped telomere ends are recognized as DNA double strands “breaks” and can be “fused” together creating a dicentric chromosome. During mitosis, the spindles can attach to both centromeres and the dicentric chromosome can be pulled in opposite directions forming an anaphase/chromatin “bridge”. Such force renders the dicentric chromosome prone to breakage at random positions along its length. Such breakage can be accompanied with asymmetric inheritance of the chromosome fragments by the daughter cells. If the daughter cell acquires a portion of one chromosome and activates telomerase, it can lead to telomere acquisition by the derivative chromosome. However, due to the loss of genetic information caused by the breakage-fusion-bridge cycle, the resultant event involves loss of heterozygosity. In contrast, the daughter cell can also resect a telomeric end to reveal homologous sequences to another chromosome. Repair of such ends by the break-induced replication pathway can be a mechanism of telomere acquisition, but also generate a non-reciprocal translocation, where genetic information is gained by only the derivative chromosome and the donor chromosome remains intact. Additionally, if the daughter cells do not activate telomerase, then the cell may continue to harbor a chromosome with an uncapped telomere. Subsequent replication result in the generation of another sister chromatid fusion and a dicentric chromosome. Such a chromosome can once again enter the breakage-fusion-bridge cycle. If a chromosome is broken at similar positions during several cycles of BFB, then the derivative chromosome can harbor gene amplifications, but with inverted repeats.
